Molecular model of light-induced signalling pathways for clock phase shifting
Beyond vision: effects of light on the circadian clock and mood-related behaviours. Dean Stewart, et al. NPJ Biol Timing Sleep. 2025 Mar 13;2(1). PMC11906358, F4

The left part of the model depicts the phase delay process involving T-type voltage-gated calcium channels (VGCCs), and the right part illustrates a hypothetical phase advance process involving L-type VGCCs. The delay model involves activating glutamate signalling via protein kinase A (PKA), Cav 3.1, Ca2+/calmodulin-dependent protein kinase (CaMK), and cAMP response element-binding protein (CREB), which binds to CRE promoter elements of target genes such as Per1, Dec1, Sik1, and Gem. This transcriptional activation is supported by co-factors such as CREB-regulated transcription coactivator 1 (CRTC1), CREB-binding protein (CBP), and PER2. PER2 and PKA are regulated by Cdk5, whose activity depends on interaction with p35/25, which is influenced by light and opioids. The phase advance mechanism is unclear (hatched arrows) and may involve the MEK/ERK signalling pathway, which may also influence phase delays and FOS/JUN transcriptional activation

Possible Homo sapiens genes, matched automatically to the figure's text: CRTC1, CDK5, PER2, PER1, GEM, SIK1, DUSP4, JUN, FOS
